MAGEB2: pathway-derived functional interactions
Reactome functional interaction network. Organism: Homo sapiens.

MAGEB2 is acted on by [expression control] CEBPB, EP300, FOXA1, FOXA2, HDAC2, HEY1, RXRA, TCF7L2.